DUMP biosynthesis in Wolbachia sp. subsp. Brugia malayi (strain TRS)

Class: Pyrimidine metabolism

Sub-pathway: dUMP from dCTP (dUTP route)
Step 1 of 2: dCTP deaminase, gene dcd (Wbm0292), UniProt Q5GSZ3, EC 3.5.4.13
  dCTP + H2O + H(+) = dUTP + NH4(+) [RHEA:22680]
  Function: Catalyzes the deamination of dCTP to dUTP.
  Evidence for the pathway: by sequence model
Step 2 of 2: Deoxyuridine 5'-triphosphate nucleotidohydrolase, gene dut (Wbm0355), UniProt Q5GST1, EC 3.6.1.23
  dUTP + H2O = dUMP + diphosphate + H(+) [RHEA:10248]
  Cofactors: Mg(2+)
  Evidence for the pathway: by sequence model
